L-arginine biosynthesis in Methanopyrus kandleri (strain AV19 / DSM 6324 / JCM 9639 / NBRC 100938)

Class: Amino-acid biosynthesis

Sub-pathway: L-ornithine and N-acetyl-L-glutamate from L-glutamate and N(2)-acetyl-L-ornithine (cyclic)
Step 1 of 1: Glutamate N-acetyltransferase, gene argJ (MK0865), UniProt Q8TX15, EC 2.3.1.35
  N(2)-acetyl-L-ornithine + L-glutamate = N-acetyl-L-glutamate + L-ornithine [RHEA:15349]
  Location: Cytoplasm
  Evidence for the pathway: by sequence model

Sub-pathway: N(2)-acetyl-L-ornithine from L-glutamate
Step 2 of 4: Acetylglutamate kinase, gene argB (MK1631), UniProt Q8TUX2, EC 2.7.2.8
  N-acetyl-L-glutamate + ATP = N-acetyl-L-glutamyl 5-phosphate + ADP [RHEA:14629]
  Location: Cytoplasm
  Function: Catalyzes the ATP-dependent phosphorylation of N-acetyl-L-glutamate.
  Evidence for the pathway: by sequence model
Step 3 of 4: N-acetyl-gamma-glutamyl-phosphate reductase, gene argC (MK1077), UniProt Q8TWF8, EC 1.2.1.38
  N-acetyl-L-glutamate 5-semialdehyde + phosphate + NADP(+) = N-acetyl-L-glutamyl 5-phosphate + NADPH + H(+) [RHEA:21588]
  Location: Cytoplasm
  Evidence for the pathway: by sequence model
Step 4 of 4: Acetylornithine aminotransferase, gene argD (MK1606), UniProt Q8TUZ5, EC 2.6.1.11
  N(2)-acetyl-L-ornithine + 2-oxoglutarate = N-acetyl-L-glutamate 5-semialdehyde + L-glutamate [RHEA:18049]
  Cofactors: pyridoxal 5'-phosphate
  Location: Cytoplasm
  Evidence for the pathway: by sequence model

Sub-pathway: carbamoyl phosphate from bicarbonate
Step 1 of 1: Carbamoyl phosphate synthase small chain, gene carA (MK0491), UniProt Q8TY15, EC 6.3.5.5
  hydrogencarbonate + L-glutamine + 2 ATP + H2O = carbamoyl phosphate + L-glutamate + 2 ADP + phosphate + 2 H(+) [RHEA:18633]
  L-glutamine + H2O = L-glutamate + NH4(+) [RHEA:15889]
  Evidence for the pathway: by sequence model
Step 1 of 1: Carbamoyl phosphate synthase large chain, N-terminal section, gene carB1 (MK0911), UniProt Q8TWX0, EC 6.3.4.16, 6.3.5.5
  hydrogencarbonate + L-glutamine + 2 ATP + H2O = carbamoyl phosphate + L-glutamate + 2 ADP + phosphate + 2 H(+) [RHEA:18633]
  hydrogencarbonate + NH4(+) + 2 ATP = carbamoyl phosphate + 2 ADP + phosphate + 2 H(+) [RHEA:18029]
  Cofactors: Mg(2+), Mn(2+)
  Function: Large subunit of the glutamine-dependent carbamoyl phosphate synthetase (CPSase). CPSase catalyzes the formation of carbamoyl phosphate from the ammonia moiety of glutamine, carbonate, and phosphate donated by ATP, constituting the first step of 2 biosynthetic pathways, one leading to arginine and/or urea and the other to pyrimidine nucleotides. The large subunit (synthetase) binds the substrates ammonia (free or transferred from glutamine from the small subunit), hydrogencarbonate and ATP and carries out an ATP-coupled ligase reaction, activating hydrogencarbonate by forming carboxy phosphate which reacts with ammonia to form carbamoyl phosphate.
  Evidence for the pathway: by similarity
Step 1 of 1: Carbamoyl phosphate synthase large chain, C-terminal section, gene carB2 (MK1666), UniProt Q8TUT7, EC 6.3.4.16, 6.3.5.5
  hydrogencarbonate + L-glutamine + 2 ATP + H2O = carbamoyl phosphate + L-glutamate + 2 ADP + phosphate + 2 H(+) [RHEA:18633]
  hydrogencarbonate + NH4(+) + 2 ATP = carbamoyl phosphate + 2 ADP + phosphate + 2 H(+) [RHEA:18029]
  Cofactors: Mg(2+), Mn(2+)
  Evidence for the pathway: by similarity

Sub-pathway: L-arginine from L-ornithine and carbamoyl phosphate
Step 1 of 3: Ornithine carbamoyltransferase, gene argF (MK1070), UniProt Q8TWG4, EC 2.1.3.3
  carbamoyl phosphate + L-ornithine = L-citrulline + phosphate + H(+) [RHEA:19513]
  Location: Cytoplasm
  Evidence for the pathway: by sequence model
Step 2 of 3: Argininosuccinate synthase, gene argG (MK0942), UniProt Q8TWU0, EC 6.3.4.5
  L-citrulline + L-aspartate + ATP = 2-(N(omega)-L-arginino)succinate + AMP + diphosphate + H(+) [RHEA:10932]
  Location: Cytoplasm
  Evidence for the pathway: by sequence model
Step 3 of 3: Argininosuccinate lyase, gene argH (MK0622), UniProt Q8TXN9, EC 4.3.2.1
  2-(N(omega)-L-arginino)succinate = fumarate + L-arginine [RHEA:24020]
  Location: Cytoplasm
  Evidence for the pathway: by sequence model
